ZBTB41
Organism: Homo sapiens
Identifier: Q5SVQ8
Protein name: Zinc finger and BTB domain-containing protein 41

Regulation collected from pathway and interaction resources:
1. AR (Androgen receptor) regulates transcription of ZBTB41 [HTRIdb; PMID 20610535]
2. FOXP3 (Forkhead box protein P3) regulates transcription of ZBTB41 [HTRIdb; PMID 20554955]

Intercellular roles and location: intracellular